Dnah17 (MGI:MGI:1917176)
GO-CAM causal activity model. Organism: Mus musculus.

Annotated activities:
- Dnah17 has protein binding; input Zmynd10 [PMID 29916806]
- Dnah17 has protein binding; input Eef1a1 [PMID 21689717]
Other statements:
- Dnah17 (part of outer dynein arm) [PMID 9373155]